Pathway figure: General signaling pathway of CLRs from Dectin-1 and Dectin-2 clusters
Paper: The Dectin-1 and Dectin-2 clusters: C-type lectin receptors with fundamental roles in immunity. Mariano Malamud, et al. EMBO Rep. 2024 Dec;25(12). PMC11624271, F2
Automatic matches of the figure's words to Homo sapiens gene names (unchecked): CLEC12B, CLEC9A, SYK, RAF1, BTK, CARD9, MALT1, BCL10

Caption: The receptors are clustered based on their intracellular signaling domains into CLRs with immunoreceptor tyrosine-based inhibition motif (ITIM) domains, CLRs without typical signaling motifs, CLRs containing hemi immunoreceptor tyrosine-based activating motif (hemITAM) domains or ITAM-coupled CLRs. SHP Src homology region 2 domain-containing phosphatase, MAPKs mitogen-activated protein kinases, NFκB nuclear Factor Kappa B, BTK Bruton’s tyrosine kinase, PLCγ2 phosphatidylinositol-specific phospholipase Cγ2, PKC protein kinase C, CARD9 caspase-recruitment domain protein 9, MALT1 mucosa-associated lymphoid tissue lymphoma translocation protein 1, BCL-10 B-cell lymphoma/leukemia 10, BNLK B-cell linker protein
